6-phospho-N-acetyl-beta-D-muramate-(1->4)-N-acetyl-D-glucosamine (cpd39315) in ModelSEED biochemistry

formula C19H30N2O16P, charge -3; SMILES CC(=O)N[C@H]1[C@H](O[C@H]2[C@H](O)[C@@H](NC(C)=O)C(O)O[C@@H]2CO)O[C@H](COP(=O)([O-])[O-])[C@@H](O)[C@@H]1O[C@H](C)C(=O)[O-]; InChIKey XQLZNTOJYKUHKQ-NNRGKNABSA-K

ChEBI 167477

Formed in:
- O-[-2-acetamido-3-O-(D-1-carboxyethyl)-2-deoxy-beta-D-glucopyranosyl]-2-deoxy-D-glucose [outside] + N(pros)-phospho-L-histidyl-[protein] [inside] <=> 6-phospho-N-acetyl-beta-D-muramate-(1->4)-N-acetyl-D-glucosamine [inside] + L-histidyl-[protein] [inside] (rxn56166)
Consumed in:
- H2O + 6-phospho-N-acetyl-beta-D-muramate-(1->4)-N-acetyl-D-glucosamine => N-Acetyl-D-glucosamine + MurNAc 6-phosphate (rxn56165)